Organism: Homo sapiens
Source: miRTarBase
Content: experimentally tested microRNA to target interactions; genes are those of the organism named

Repressed targets with strong evidence (9):
- FGF5 (fibroblast growth factor 5): Immunohistochemistry, Luciferase reporter assay, Microarray, qRT-PCR, Western blot (site 5'CAUGUGACAAUAAUAAGGGAUA3', 5'CAUGUGACAAUAAUAACACUUA3'); PMID 25998163
- FOXN2 (forkhead box N2): Luciferase reporter assay, Western blotting, Microarray, qRT-PCR (site CACUUAAUUCUUUACAAGGGAUA); PMID 35008435
- HMGB1 (high mobility group box 1): Luciferase reporter assay, Western blotting, Immunofluorescence, qRT-PCR, Flow cytometry; PMID 33176595
- CEMIP (cell migration inducing hyaluronidase 1): , qRT-PCR, Western blot; PMID 26191188
- ID4 (inhibitor of DNA binding 4): Luciferase reporter assay, qRT-PCR, Western blotting (site auuguauagauaaaugagugaca); PMID 31819510
- MARCKS (myristoylated alanine rich protein kinase C substrate): Luciferase reporter assay, Western blotting, qRT-PCR (site GGGUGGGUCAAAAAGGGAUA); PMID 37199297
- GREM2 (gremlin 2, DAN family BMP antagonist): qRT-PCR, Western blot; PMID 26191188
- SRSF7 (serine and arginine rich splicing factor 7): Luciferase reporter assay, RNA-seq, qRT-PCR, Western blotting (site UGUUUACAUUAUUAUAAGGGAUU); PMID 31555692
- ITGA7 (integrin subunit alpha 7): qRT-PCR, Western blot; PMID 26191188

Tested and not found to be a functional target (1):
- UBE2I (ubiquitin conjugating enzyme E2 I): qRT-PCR, Western blot; PMID 19223510

Weak evidence from CLASH, PMID 23622248 (5):
- ABCC5 (ATP binding cassette subfamily C member 5)
- UBE2D1 (ubiquitin conjugating enzyme E2 D1)
- SBNO1 (strawberry notch homolog 1)
- KIF20B (kinesin family member 20B)
- CDC20 (cell division cycle 20)

Weak evidence from HITS-CLIP, PMID 19536157 (12):
- ADORA3 (adenosine A3 receptor)
- ADRB1 (adrenoceptor beta 1)
- ART4 (ADP-ribosyltransferase 4 (inactive) (Dombrock blood group))
- ASB7 (ankyrin repeat and SOCS box containing 7)
- CD44 (CD44 molecule (IN blood group))
- FGG (fibrinogen gamma chain)
- QTMAN (queuosine-tRNA mannosyltransferase)
- RBM48 (RNA binding motif protein 48)
- RNF222 (ring finger protein 222)
- SEC31B (SEC31 homolog B, COPII component)
- TADA2A (transcriptional adaptor 2A)
- TCF20 (transcription factor 20)

Weak evidence from HITS-CLIP, PMID 23313552 (8):
CAMLG, DUSP2, MICA, TAF8, RAB4A, MIDEAS, SLC43A3, ARID5B

Weak evidence from HITS-CLIP, PMID 23706177 (1):
MBNL1

Weak evidence from HITS-CLIP, PMID 23824327 (41):
SLC16A4, CEP97, ATXN1, ZNF623, G3BP2, KAT6A, POLR3K, FZD8, BRIX1, SLC7A2, EVC2, SPOP, MRPL49, HID1, SOS2, TMTC1, IL2RA, PRDM2, MDC1, SEL1L3, ZNF681, SNX9, TIGAR, ENAH, DYRK4,
PLAG1, CD2AP, WASF3, AQP6, MEAF6, KLHL23, CYP2B6, KRABD3, REL, TNIP3, PLCG1, CBY3, ZDHHC5, RBM33, PPP1CC, GALNT10

Weak evidence from HITS-CLIP, PMID 27418678 (1):
CACNA1A

Weak evidence from Microarray, PMID 22942087 (7):
PCDH9, P4HB, SMAD2, TAB3, MAP3K9, MAP2K4, MAP3K3

Weak evidence from PAR-CLIP, PMID 20371350 (4):
- AFG2A (AAA ATPase AFG2A)
- CLDN12 (claudin 12)
- PLEKHA1 (pleckstrin homology domain containing A1)
- PPP2CA (protein phosphatase 2 catalytic subunit alpha)

Weak evidence from PAR-CLIP, PMID 21572407 (3):
- UBR7 (ubiquitin protein ligase E3 component n-recognin 7)
- AKT1 (AKT serine/threonine kinase 1)
- CD46 (CD46 molecule)

Weak evidence from PAR-CLIP, PMID 22012620 (4):
- C10orf105 (chromosome 10 open reading frame 105)
- VXN (vexin)
- SLC16A1 (solute carrier family 16 member 1)
- MTRNR2L4 (MT-RNR2 like 4 (pseudogene))

Weak evidence from PAR-CLIP, PMID 22100165 (1):
TSC22D2

Weak evidence from PAR-CLIP, PMID 23446348 (9):
- ZNF226 (zinc finger protein 226)
- RBM8A (RNA binding motif protein 8A)
- MTRNR2L6 (MT-RNR2 like 6 (pseudogene))
- IREB2 (iron responsive element binding protein 2)
- AP2B1 (adaptor related protein complex 2 subunit beta 1)
- BUB3 (BUB3 mitotic checkpoint protein)
- PPP6R3 (protein phosphatase 6 regulatory subunit 3)
- NARS1 (asparaginyl-tRNA synthetase 1)
- ZBTB6 (zinc finger and BTB domain containing 6)

Weak evidence from PAR-CLIP, PMID 23592263 (4):
- CDCA3 (cell division cycle associated 3)
- SLITRK4 (SLIT and NTRK like family member 4)
- SUMO2 (small ubiquitin like modifier 2)
- TMEM170B (transmembrane protein 170B)

Weak evidence from PAR-CLIP, PMID 24398324 (3):
MTRNR2L8, MTRNR2L10, MTRNR2L3

Weak evidence from PAR-CLIP, PMID 27292025 (3):
GTF3C4, KIF3A, PPP1R12B

microRNA: hsa-miR-188-5p
